MNXR101019: Lactaldehyde dehydrogenase

Reaction: NADH + (R)-lactate + 2 H(+) = NAD(+) + (R)-lactaldehyde + H2O
Mass and charge balanced.
Compounds:
- NADH (MNXM10; chebi:57945), C21H27N7O14P2, charge -2, SMILES NC(=O)C1=CN([C@@H]2O[C@H](COP(=O)([O-])OP(=O)([O-])OC[C@H]3O[C@@H](N4C=NC5=C4N=CN=C5N)[C@H](O)[C@@H]3O)[C@@H](O)[C@H]2O)C=CC1
- (R)-lactate (MNXM1371362; chebi:16004), C3H5O3, charge -1, SMILES C[C@@H](O)C(=O)[O-]
- H(+) (MNXM1; mnx:PROTON), H, charge 1, SMILES [H+]
- NAD(+) (MNXM8; chebi:57540), C21H26N7O14P2, charge -1, SMILES NC(=O)C1=CC=C[N+]([C@@H]2O[C@H](COP(=O)([O-])OP(=O)([O-])OC[C@H]3O[C@@H](N4C=NC5=C4N=CN=C5N)[C@H](O)[C@@H]3O)[C@@H](O)[C@H]2O)=C1
- (R)-lactaldehyde (MNXM909; chebi:17167), C3H6O2, charge 0, SMILES C[C@@H](O)C=O
- H2O (WATER; mnx:WATER), H2O, charge 0, SMILES [H]O[H]
EC numbers: 1.2.1.23 (2-oxoaldehyde dehydrogenase (NAD(+))); 1.2.1.3 (aldehyde dehydrogenase (NAD(+)))

The same reaction in each source database:
- BiGG LCADi_D (Lactaldehyde dehydrogenase): 2 H+ + D-Lactate + Nicotinamide adenine dinucleotide - reduced = H2O H2O + D-Lactaldehyde + Nicotinamide adenine dinucleotide
- BiGG LCADi_Dm (Lactaldehyde dehydrogenase, mitochondrial): 2 H+ + D-Lactate + Nicotinamide adenine dinucleotide - reduced = H2O H2O + Nicotinamide adenine dinucleotide + D-Lactaldehyde
- KEGG R01735 ((R)-lactaldehyde:NAD+ 2-oxidoreductase): (R)-Lactaldehyde + NAD+ + H2O <=> (R)-Lactate + NADH + H+
- MetaCyc LACTALDEHYDE-OXI-RXN: (R)-lactaldehyde + NAD+ + H2O => 2 H+ + (R)-lactate + NADH
- SABIO-RK 548: NAD+ + H2O + D-Lactaldehyde = NADH + H+ + D-Lactate
- ModelSEED rxn01273 ((R)-Lactaldehyde:NAD+ 2-oxidoreductase; R01735): H2O + NAD + D-Lactaldehyde = NADH + 2 H+ + D-Lactate
- ModelSEED rxn33559 ((R)-Lactaldehyde:NAD+ 2-oxidoreductase; rxn666_p): H2O + NAD + D-Lactaldehyde = NADH + 2 H+ + D-Lactate
- VMH LCADi_D: Water + Nicotinamide adenine dinucleotide + (R)-lactaldehyde => 2 h + Nicotinamide adenine dinucleotide - reduced + D-lactate
- VMH LCADi_Dm: Water + Nicotinamide adenine dinucleotide + (R)-lactaldehyde => 2 h + Nicotinamide adenine dinucleotide - reduced + D-lactate
